L-tryptophan degradation I (via anthranilate)

5 reactions in ModelSEED biochemistry, ordered through shared intermediates.

1. indoleamine 2,3-dioxygenase (rxn25059): O2 + L-Tryptophan => N-Formyl-L-kynurenine. EC 1.13.11.11, 1.13.11.52
2. formylkynureninase (rxn19202): H2O + N-Formyl-L-kynurenine <=> Formate + H+ + Kynurenine. EC 3.5.1.9
3. L-kynurenine hydrolase (rxn19993): H2O + Kynurenine => L-Alanine + H+ + Anthranilate. EC 3.7.1.3; dG'0 -13.9 +/- 0.6 kcal/mol (eQuilibrator)
4. L-Kynurenine hydrolase (rxn00728): H2O + L-Kynurenine => L-Alanine + H+ + Anthranilate. EC 3.7.1.3; dG'0 -13.9 +/- 0.6 kcal/mol (eQuilibrator)
5. unnamed reaction (rxn41825): H2O + N-Formyl-L-kynurenine => Formate + H+ + L-Kynurenine. EC 3.5.1.9

Classes: L-tryptophan Degradation; Proteinogenic Amino Acid Degradation; Amino Acid Degradation; Aromatic Compound Degradation; Degradation/Utilization/Assimilation

Contained in: L-tryptophan degradation XII (Geobacillus); L-tryptophan degradation XI (mammalian, via kynurenine); superpathway of aromatic compound degradation via 3-oxoadipate; superpathway of aromatic compound degradation via 2-hydroxypentadienoate